FAM184A (Homo sapiens): relations recorded in Comparative Toxicogenomics Database
This database curates links between chemicals and genes. Its gene-to-gene pairs are inferred by rule, often only because both genes are linked to the same chemical, so the cited papers may not show a direct effect.

FAM184A has its expression controlled by NOG [PMID 27188386].
FAM184A is affected by FR900359 [PMID 37730182]; aflatoxin B1 [PMID 27153756]; aldehyde [PMID 25014914]; all-trans-retinoic acid [PMID 21934132]; aristolochic acid A [PMID 33212167]; benzo[a]pyrene [PMID 27901495, 32234424]; butanal [PMID 26079696]; caffeine [PMID 35688186]; cisplatin [PMID 27594783]; cyclosporin A [PMID 25562108]; dorsomorphin [PMID 27188386]; methylmercury chloride [PMID 23103053, 28001369]; paracetamol [PMID 29067470, 33387578]; pentanal [PMID 26079696]; propanal [PMID 26079696]; sunitinib [PMID 31533062]; trichostatin A [PMID 24935251]; valproic acid [PMID 17963808, 19101580, 23179753, 24935251, 25979313, 26272509 and 3 more]; vorinostat [PMID 27188386].